MNXR186147: diphthine synthase

Reaction: 3 S-adenosyl-L-homocysteine + DIPHTINE = 3 S-adenosyl-L-methionine + 2-(3-amino-3-carboxypropyl)-L-histidine
Not balanced or not checked.
Compounds:
- S-adenosyl-L-homocysteine (MNXM1102167; chebi:57856), C14H20N6O5S, charge 0, SMILES NC1=NC=NC2=C1N=CN2[C@@H]1O[C@H](CSCC[C@H]([NH3+])C(=O)[O-])[C@@H](O)[C@H]1O
- DIPHTINE (MNXM726849; seedM:cpd26874), C13H21N4O3*2, charge 1, SMILES [*][NH2+][C@@H](CC1=CNC(CC[C@@H](C(=O)[O-])[N+](C)(C)C)=N1)C([*])=O
- S-adenosyl-L-methionine (MNXM1363767; chebi:59789), C15H23N6O5S, charge 1, SMILES C[S+](CC[C@H]([NH3+])C(=O)[O-])C[C@H]1O[C@@H](N2C=NC3=C2N=CN=C3N)[C@H](O)[C@@H]1O
- 2-(3-amino-3-carboxypropyl)-L-histidine (MNXM3804; chebi:17144), C10H16N4O4, charge 0, SMILES NC(CCC1=NC=C(C[C@H](N)C(=O)O)N1)C(=O)O
EC numbers: 2.1.1.98 (diphthine synthase)

The same reaction in each source database:
- ModelSEED rxn45165: 3 S-Adenosyl-L-methionine + 2-(3-Carboxy-3-aminopropyl)-L-histidine = 3 S-Adenosyl-homocysteine + 3 H+ + DIPHTINE
